OptFlux repository model iCyj826: D-Alanine metabolism
Organism: an organism that the file does not name
2 reactions and 2 genes.
The model file names no subsystems; reactions are grouped by the subsystem or pathway that their identifiers have in BiGG, VMH, KEGG or MetaCyc, so a group may be only a fragment of its pathway.

1. L-Alanine racemase, EC 5.1.1.1
   L-Alanine ⇌ D-Alanine  (cytosol)
   Genes: Cyan7822_0264

2. D-AlanineD-Alanine ligase (ADP-forming), EC 6.3.2.4
   2 D-Alanine + ATP ⇌ H+ + ADP + Phosphate + Ala-Ala  (cytosol)
   Genes: Cyan7822_1355

Genes: Cyan7822_0264, Cyan7822_1355